Organism: Homo sapiens

Complexes listed under this subunit:
- RASSF5, [this subunit] [KEGG-MEDICUS]

Subunit: RASSF1